Increase in reactive oxygen and nitrogen species (RONS) leads to Tissue resident cell activation
Key event relationship 1906, AOP-Wiki
Upstream event: Increase in reactive oxygen and nitrogen species (RONS)
Downstream event: Tissue resident cell activation

Part of:
- Increased DNA damage leading to increased risk of breast cancer (AOP 293)
- Increased reactive oxygen and nitrogen species (RONS) leading to increased risk of breast cancer (AOP 294)

Description:
Increased RONS leads to an increase in inflammation.

Weight of evidence:
Biological Plausibility is Moderate. RONS can activate some inflammatory and anti-inflammatory pathways (TLR, TGF-β, NF-kB), and RONS are an essential part of multiple inflammatory and anti-inflammatory pathways (TLR4, TNF-a, TGF-β, NF-kB).
Empirical Evidence is Moderate. Both RONS and inflammation increase in response to agents that increase RONS or inflammation, and antioxidants reduce inflammation. Multiple studies show dose-dependent changes in both RONS and inflammation in response to stressors including ionizing radiation and antioxidants. RONS have been measured at the same or earlier time points as inflammatory markers, but additional studies are needed to characterize the inflammatory response at the earliest time points to support causation. Uncertainties come from the positive feedback from inflammation to RONS potentially interfering with attempts to establish causality, and from the large number of inflammation-related endpoints with differing responses to stressors and experimental variation.

Biological plausibility:
Biological Plausibility is Moderate. RONS can activate some inflammatory and anti-inflammatory pathways (TLR, TGF-β, NF-kB), and RONS are an essential part of multiple inflammatory and anti-inflammatory pathways (TLR4, TNF-a, TGF-β, NF-kB).
RONS activates or is essential to many inflammatory pathways including TGF-β (Barcellos-Hoff and Dix 1996; Jobling, Mott et al. 2006), TNF (Blaser, Dostert et al. 2016), Toll-like receptor (TLR) (Park, Jung et al. 2004; Nakahira, Kim et al. 2006; Powers, Szaszi et al. 2006; Miller, Goodson et al. 2017; Cavaillon 2018), and NF-kB signaling (Gloire, Legrand-Poels et al. 2006; Morgan and Liu 2011). These interactions principally involve ROS, but RNS can indirectly activate TLRs and possibly NF-kB. Since inflammatory signaling and activated immune cells can also increase the production of RONS, positive feedback and feedforward loops can occur (Zhao and Robbins 2009; Ratikan, Micewicz et al. 2015; Blaser, Dostert et al. 2016).
Damage inflicted by RONS on cells activate TLRs and other receptors to promote release of cytokines (Ratikan, Micewicz et al. 2015). For example, oxidized lipids or oxidative stress-induced heat shock proteins can activate TLR4 (Miller, Goodson et al. 2017; Cavaillon 2018).
ROS is essential to TLR4 activation of downstream signals including NF-kB. Activation of TLR4 promotes the surface expression and movement of TLR4 into signal-promoting lipid rafts (Nakahira, Kim et al. 2006; Powers, Szaszi et al. 2006). This signal promotion requires NADPH-oxidase and ROS (Park, Jung et al. 2004; Nakahira, Kim et al. 2006; Powers, Szaszi et al. 2006). ROS is also required for the TLR4/TRAF6/ASK-1/p38 dependent activation of inflammatory cytokines (Matsuzawa, Saegusa et al. 2005). ROS therefore amplifies the inflammatory process.
RONS can also fail to activate or actively inhibit inflammatory pathways, and the circumstances determining response to RONS are not well known (Gloire, Legrand-Poels et al. 2006).

Empirical evidence:
Empirical Evidence is Moderate. Both RONS and inflammation increase in response to agents that increase RONS or inflammation, and antioxidants reduce inflammation. Multiple studies show dose-dependent changes in both RONS and inflammation in response to stressors including ionizing radiation and antioxidants. RONS have been measured at the same or earlier time points as inflammatory markers, but additional studies are needed to characterize the inflammatory response at the earliest time points to support causation. Uncertainties come from the positive feedback from inflammation to RONS potentially interfering with attempts to establish causality, and from the large number of inflammation-related endpoints with differing responses to stressors and experimental variation.
Oxidative activity is required for or promotes the response to multiple inflammatory stressors, including ionizing radiation, UV radiation (particularly UVB), the endotoxin LPS and other pathogen associated immune activators, and hemorrhagic shock (Park, Jung et al. 2004; Nakahira, Kim et al. 2006; Powers, Szaszi et al. 2006; Zhao and Robbins 2009; Ha, Chung et al. 2010; Hiramoto, Kobayashi et al. 2012; Straub, New et al. 2015).
Both intracellular concentrations of RONS and a wide range of inflammatory markers increase in response to RONS stressors. This paired increase was observed in vivo in rodents in tissue from multiple internal organs following exposure to whole body or abdominal ionizing radiation (Berruyer, Martin et al. 2004; Ha, Chung et al. 2010; Sinha, Das et al. 2011; Sinha, Das et al. 2012; Das, Manna et al. 2014; Ozyurt, Cevik et al. 2014; Khan, Manna et al. 2015; Zetner, Andersen et al. 2016; Haddadi, Rezaeyan et al. 2017; Ezz, Ibrahim et al. 2018) or following UV skin irradiation (Sharma, Meeran et al. 2007; Hiramoto, Kobayashi et al. 2012; Martinez, Pinho-Ribeiro et al. 2016). In vitro, the relationship has been reported in response to IR and UV in keratinocytes (Park, Ju et al. 2006; Kang, Kim et al. 2007; Martin, Sur et al. 2008; Lee, Jeon et al. 2010; Ren, Shi et al. 2016; Hung, Tang et al. 2017; Zhang, Zhu et al. 2017), immune cells (Matsuzawa, Saegusa et al. 2005; Nakahira, Kim et al. 2006; Manna, Das et al. 2015; Soltani, Ghaemi et al. 2016), as well as corneal and conjunctival epithelia, HEK cells, and vocal cord and foreskin fibroblasts (Narayanan, LaRue et al. 1999; Park, Jung et al. 2004; Saltman, Kraus et al. 2010; Black, Gordon et al. 2011; Han, Min et al. 2015). Direct application of micromolar concentrations of H2O2 in vitro also increases inflammatory markers in immune cells (Matsuzawa, Saegusa et al. 2005; Nakao, Kurokawa et al. 2008) and keratinocytes (Zhang, Zhu et al. 2017).
Interventions to reduce oxidative activity also reduce inflammation, further implicating RONS in the inflammatory process. Reduction of inflammation by these interventions has been documented in animals in response to IR (Berruyer, Martin et al. 2004; Sinha, Das et al. 2011; Sinha, Das et al. 2012; Das, Manna et al. 2014; Ozyurt, Cevik et al. 2014; Khan, Manna et al. 2015; Zetner, Andersen et al. 2016; Haddadi, Rezaeyan et al. 2017; Ezz, Ibrahim et al. 2018), UV (Sharma, Meeran et al. 2007; Lee, Jeon et al. 2010; Hiramoto, Kobayashi et al. 2012; Han, Min et al. 2015; Martinez, Pinho-Ribeiro et al. 2016; Ren, Shi et al. 2016; Hung, Tang et al. 2017) and hemorrhagic shock (Powers, Szaszi et al. 2006). In vitro, multiple studies in immune cells (Matsuzawa, Saegusa et al. 2005; Nakahira, Kim et al. 2006; Manna, Das et al. 2015; Soltani, Ghaemi et al. 2016)and keratinocytes (Park, Ju et al. 2006; Kang, Kim et al. 2007; Martin, Sur et al. 2008; Lee, Jeon et al. 2010; Ren, Shi et al. 2016; Hung, Tang et al. 2017; Zhang, Zhu et al. 2017) as well as HEK293, fibroblasts, and epithelial cells (Lee, Dimtchev et al. 1998; Narayanan, LaRue et al. 1999; Park, Jung et al. 2004; Han, Min et al. 2015) provide further evidence for reduction in various inflammatory markers with interventions to reduce RONS. Interventions include antioxidants such as propyl gallate, n-acetylcysteine, or naringin, as well as reduction in the function of NADPH oxidases (NOX/DUOX) via DPI or knockdown of gene expression. In studies using multiple doses of antioxidant, inflammation was reduced dose-dependently with the antioxidant dose (Nakahira, Kim et al. 2006; Manna, Das et al. 2015; Ren, Shi et al. 2016). Interventions reducing nitric oxide were not common, but in one study inhibiting iNOS did not reduce activation of NF-kB by IR (Lee, Dimtchev et al. 1998). The treatment to reduce RONS is administered before, or occasionally immediately after the inflammatory stressor, but experiments often continue treatment or don’t explicitly report changing media in vitro, so the exact time point at which RONS are required is difficult to pinpoint.
IR and RONS decrease endogenous antioxidant activity (glutathione, superoxide dismutase, and catalase), and antioxidants rescue this suppression in antioxidant activity (Sharma, Meeran et al. 2007; Das, Manna et al. 2014). Mice with more endogenous glutathione have a lower inflammatory response to IR (Berruyer, Martin et al. 2004), suggesting that IR increases inflammation in part by decreasing antioxidants.
In response to inflammatory stressors, RONS has been measured at the same (Nakao, Kurokawa et al. 2008; Ha, Chung et al. 2010; Saltman, Kraus et al. 2010; Azimzadeh, Scherthan et al. 2011; Ameziane-El-Hassani, Talbot et al. 2015; Azimzadeh, Sievert et al. 2015; Zhang, Zhu et al. 2017) or earlier time points as inflammatory markers (Nakahira, Kim et al. 2006; Black, Gordon et al. 2011), This suggests that RONS precedes the generation of inflammatory markers, consistent with a role for RONS in promoting inflammation. However, inflammatory markers are not typically measured at the earliest time points, and a more comprehensive survey of the appearance of these events at early time points would help to clarify the timeline and confirm the temporal evidence for causation.
A relatively small number of studies in a variety of cell types have examined both RONS and inflammatory markers across multiple doses. Three of these report dose-dependent increases in both RONS and inflammatory markers; one in which the key events are evaluated immediately after H2O2 application (Nakao, Kurokawa et al. 2008), and two others evaluating them 24 hours or 8-16 weeks after IR (Ha, Chung et al. 2010; Azimzadeh, Sievert et al. 2015). A fourth study reports a dose-dependent reduction in inflammation in response to treatment with antioxidants (Nakahira, Kim et al. 2006). In three other studies, some or all markers of inflammation increase at lower doses but decrease at higher doses (Saltman, Kraus et al. 2010; Black, Gordon et al. 2011; Zhang, Zhu et al. 2017). In two of these studies, RONS is also not consistently increasing with dose (Saltman, Kraus et al. 2010; Zhang, Zhu et al. 2017), however, this finding is consistent with findings from other studies about lack of dose-dependence of ROS measured at intermediate time points after IR. Similarly, 30 minutes after low dose, IR IL8 increases with dose while ROS does not (Narayanan, LaRue et al. 1999). The mixed inflammatory response at higher doses suggests that additional factors such as negative and positive feedback and crosstalk between pathways are also involved in the relationship between RONS and IR.

Uncertainties and inconsistencies:
Although ROS can activate NF-KB (Gloire, Legrand-Poels et al. 2006), not all studies consistently show NF-kB activation after RONS stressor IR. It is possible that the link between ROS and NF-kB depends on the local environmental context, with different studies not adequately controlling all influential variables. One study offers a possible explanation based on temporal response: in macrophages, NF-kB was activated by shorter exposures to H2O2 (30 min), but the response disappeared with longer exposures (Nakao, Kurokawa et al. 2008).
While many models in vivo and in vitro showed a decreased inflammatory response to RONS stressors IR in combination with antioxidants, in endothelial cells in culture the increase in IL6 and IL8 after IR was not reduced by antioxidants, although a synergistic increase in those cytokines occurring with combined TNF-a and IR treatment was reduced by antioxidants (Meeren, Bertho et al. 1997). This is a reminder that multiple mechanisms can increase inflammation, that inflammatory factors participate in positive feedback loops, and that responses to stimuli vary between cells.

Feedback loops:
Since inflammatory signaling and activated immune cells can also increase the production of RONS, positive feedback and feedforward loops can occur (Zhao and Robbins 2009; Ratikan, Micewicz et al. 2015; Blaser, Dostert et al. 2016).

References:
Ameziane-El-Hassani, R., M. Talbot, et al. (2015). "NADPH oxidase DUOX1 promotes long-term persistence of oxidative stress after an exposure to irradiation." Proceedings of the National Academy of Sciences of the United States of America 112(16): 5051-5056.
Azimzadeh, O., H. Scherthan, et al. (2011). "Rapid proteomic remodeling of cardiac tissue caused by total body ionizing radiation." Proteomics 11(16): 3299-3311.
Azimzadeh, O., W. Sievert, et al. (2015). "Integrative proteomics and targeted transcriptomics analyses in cardiac endothelial cells unravel mechanisms of long-term radiation-induced vascular dysfunction." J Proteome Res 14(2): 1203-1219.
Barcellos-Hoff, M. H. and T. A. Dix (1996). "Redox-mediated activation of latent transforming growth factor-beta 1." Mol Endocrinol 10(9): 1077-1083.
Berruyer, C., F. M. Martin, et al. (2004). "Vanin-1-/- mice exhibit a glutathione-mediated tissue resistance to oxidative stress." Mol Cell Biol 24(16): 7214-7224.
Black, A. T., M. K. Gordon, et al. (2011). "UVB light regulates expression of antioxidants and inflammatory mediators in human corneal epithelial cells." Biochem Pharmacol 81(7): 873-880.
Blaser, H., C. Dostert, et al. (2016). "TNF and ROS Crosstalk in Inflammation." Trends in cell biology 26(4): 249-261.
Cavaillon, J.-M. (2018). Damage-associated Molecular Patterns. Inflammation: From Molecular and Cellular Mechanisms to the Clinic. J.-M. Cavaillon and M. Singer, Wiley-VCHVerlagGmbH&Co.KGaA.: 57-80.
Das, U., K. Manna, et al. (2014). "Role of ferulic acid in the amelioration of ionizing radiation induced inflammation: a murine model." PLoS One 9(5): e97599.
Ezz, M. K., N. K. Ibrahim, et al. (2018). "The Beneficial Radioprotective Effect of Tomato Seed Oil Against Gamma Radiation-Induced Damage in Male Rats." J Diet Suppl 15(6): 923-938.
Gloire, G., S. Legrand-Poels, et al. (2006). "NF-kappaB activation by reactive oxygen species: fifteen years later." Biochem Pharmacol 72(11): 1493-1505.
Ha, Y. M., S. W. Chung, et al. (2010). "Molecular activation of NF-kappaB, pro-inflammatory mediators, and signal pathways in gamma-irradiated mice." Biotechnol Lett 32(3): 373-378.
Haddadi, G. H., A. Rezaeyan, et al. (2017). "Hesperidin as Radioprotector against Radiation-induced Lung Damage in Rat: A Histopathological Study." J Med Phys 42(1): 25-32.
Han, S. J., H. J. Min, et al. (2015). "HMGB1 in the pathogenesis of ultraviolet-induced ocular surface inflammation." Cell Death Dis 6: e1863.
Hiramoto, K., H. Kobayashi, et al. (2012). "Intercellular pathway through hyaluronic acid in UVB-induced inflammation." Exp Dermatol 21(12): 911-914.
Hung, S. J., S. C. Tang, et al. (2017). "Photoprotective Potential of Glycolic Acid by Reducing NLRC4 and AIM2 Inflammasome Complex Proteins in UVB Radiation-Induced Normal Human Epidermal Keratinocytes and Mice." DNA Cell Biol 36(2): 177-187.
Jobling, M. F., J. D. Mott, et al. (2006). "Isoform-specific activation of latent transforming growth factor beta (LTGF-beta) by reactive oxygen species." Radiation research 166(6): 839-848.
Kang, J. S., H. N. Kim, et al. (2007). "Regulation of UVB-induced IL-8 and MCP-1 production in skin keratinocytes by increasing vitamin C uptake via the redistribution of SVCT-1 from the cytosol to the membrane." J Invest Dermatol 127(3): 698-706.
Khan, A., K. Manna, et al. (2015). "Gossypetin ameliorates ionizing radiation-induced oxidative stress in mice liver--a molecular approach." Free Radic Res 49(10): 1173-1186.
Lee, E. J., M. S. Jeon, et al. (2010). "Capsiate inhibits ultraviolet B-induced skin inflammation by inhibiting Src family kinases and epidermal growth factor receptor signaling." Free radical biology & medicine 48(9): 1133-1143.
Lee, S. J., A. Dimtchev, et al. (1998). "A novel ionizing radiation-induced signaling pathway that activates the transcription factor NF-kappaB." Oncogene 17(14): 1821-1826.
Manna, K., U. Das, et al. (2015). "Naringin inhibits gamma radiation-induced oxidative DNA damage and inflammation, by modulating p53 and NF-kappaB signaling pathways in murine splenocytes." Free Radic Res 49(4): 422-439.
Martin, K., R. Sur, et al. (2008). "Parthenolide-depleted Feverfew (Tanacetum parthenium) protects skin from UV irradiation and external aggression." Arch Dermatol Res 300(2): 69-80.
Martinez, R. M., F. A. Pinho-Ribeiro, et al. (2016). "Topical formulation containing hesperidin methyl chalcone inhibits skin oxidative stress and inflammation induced by ultraviolet B irradiation." Photochem Photobiol Sci 15(4): 554-563.
Matsuzawa, A., K. Saegusa, et al. (2005). "ROS-dependent activation of the TRAF6-ASK1-p38 pathway is selectively required for TLR4-mediated innate immunity." Nat Immunol 6(6): 587-592.
Meeren, A. V., J. M. Bertho, et al. (1997). "Ionizing radiation enhances IL-6 and IL-8 production by human endothelial cells." Mediators Inflamm 6(3): 185-193.
Miller, M. F., W. H. Goodson, et al. (2017). "Low-Dose Mixture Hypothesis of Carcinogenesis Workshop: Scientific Underpinnings and Research Recommendations." Environmental health perspectives 125(2): 163-169.
Morgan, M. J. and Z. G. Liu (2011). "Crosstalk of reactive oxygen species and NF-kappaB signaling." Cell Res 21(1): 103-115.
Nakahira, K., H. P. Kim, et al. (2006). "Carbon monoxide differentially inhibits TLR signaling pathways by regulating ROS-induced trafficking of TLRs to lipid rafts." J Exp Med 203(10): 2377-2389.
Nakao, N., T. Kurokawa, et al. (2008). "Hydrogen peroxide induces the production of tumor necrosis factor-alpha in RAW 264.7 macrophage cells via activation of p38 and stress-activated protein kinase." Innate Immun 14(3): 190-196.
Narayanan, P. K., K. E. LaRue, et al. (1999). "Alpha particles induce the production of interleukin-8 by human cells." Radiation research 152(1): 57-63.
Ozyurt, H., O. Cevik, et al. (2014). "Quercetin protects radiation-induced DNA damage and apoptosis in kidney and bladder tissues of rats." Free Radic Res 48(10): 1247-1255.
Park, H. S., H. Y. Jung, et al. (2004). "Cutting edge: direct interaction of TLR4 with NAD(P)H oxidase 4 isozyme is essential for lipopolysaccharide-induced production of reactive oxygen species and activation of NF-kappa B." J Immunol 173(6): 3589-3593.
Park, L. J., S. M. Ju, et al. (2006). "The enhanced monocyte adhesiveness after UVB exposure requires ROS and NF-kappaB signaling in human keratinocyte." J Biochem Mol Biol 39(5): 618-625.
Powers, K. A., K. Szaszi, et al. (2006). "Oxidative stress generated by hemorrhagic shock recruits Toll-like receptor 4 to the plasma membrane in macrophages." J Exp Med 203(8): 1951-1961.
Ratikan, J. A., E. D. Micewicz, et al. (2015). "Radiation takes its Toll." Cancer Lett 368(2): 238-245.
Ren, X., Y. Shi, et al. (2016). "Naringin protects ultraviolet B-induced skin damage by regulating p38 MAPK signal pathway." J Dermatol Sci 82(2): 106-114.
Saltman, B., D. H. Kraus, et al. (2010). "In vivo and in vitro models of ionizing radiation to the vocal folds." Head Neck 32(5): 572-577.
Sharma, S. D., S. M. Meeran, et al. (2007). "Dietary grape seed proanthocyanidins inhibit UVB-induced oxidative stress and activation of mitogen-activated protein kinases and nuclear factor-kappaB signaling in in vivo SKH-1 hairless mice." Molecular cancer therapeutics 6(3): 995-1005.
Sinha, M., D. K. Das, et al. (2011). "Leaf extract of Moringa oleifera prevents ionizing radiation-induced oxidative stress in mice." J Med Food 14(10): 1167-1172.
Sinha, M., D. K. Das, et al. (2012). "Epicatechin ameliorates ionising radiation-induced oxidative stress in mouse liver." Free Radic Res 46(7): 842-849.
Soltani, B., N. Ghaemi, et al. (2016). "Redox maintenance and concerted modulation of gene expression and signaling pathways by a nanoformulation of curcumin protects peripheral blood mononuclear cells against gamma radiation." Chem Biol Interact 257: 81-93.
Straub, J. M., J. New, et al. (2015). "Radiation-induced fibrosis: mechanisms and implications for therapy." J Cancer Res Clin Oncol 141(11): 1985-1994.
Zetner, D., L. P. Andersen, et al. (2016). "Melatonin as Protection Against Radiation Injury: A Systematic Review." Drug Res (Stuttg) 66(6): 281-296.
Zhang, Q., L. Zhu, et al. (2017). "Ionizing radiation promotes CCL27 secretion from keratinocytes through the cross talk between TNF-alpha and ROS." J Biochem Mol Toxicol 31(3).
Zhao, W. and M. E. Robbins (2009). "Inflammation and chronic oxidative stress in radiation-induced late normal tissue injury: therapeutic implications." Curr Med Chem 16(2): 130-143.